# Doxercalciferol (USAN/INN)
KEGG drug D01009
Also called: Hectorol (TN)

Properties
  Formula: C28H44O2
  Exact mass: 412.3341
  Mol weight: 412.65

Efficacy
  Antihyperparathyroidism

Diseases
  Secondary hyperparathyroidism

Targets
  NR1I1 (VDR)

Pathways of the targets
  Parathyroid hormone synthesis, secretion and action (hsa04928)
  Endocrine and other factor-regulated calcium reabsorption (hsa04961)

Interactions
  Drug interaction

Class
  Gastrointestinal agent
  DG01607  Vitamin D derivatives

Classification
  Anatomical Therapeutic Chemical (ATC) classification > H SYSTEMIC HORMONAL PREPARATIONS, EXCL. SEX HORMONES AND INSULINS > H05 CALCIUM HOMEOSTASIS > H05B ANTI-PARATHYROID AGENTS > H05BX Other anti-parathyroid agents > H05BX03 Doxercalciferol
  USP drug classification > Metabolic Bone Disease Agents > Vitamin D-related Agents > Doxercalciferol
  Drug groups > Gastrointestinal agent > DG01607  Vitamin D derivatives
  Target-based classification of drugs > Nuclear receptors > Thyroid hormone like receptors > Vitamin D3 like receptor > NR1I1 (VDR)
  New drug approvals in the USA [br08319.html] > New molecular entities and new therapeutic biological products
  New drug approvals in the USA, Europe and Japan [br08328.html] > Approval dates by FDA, EMA and PMDA

Comment
  a pro-hormone vitamin D2 analog
  Same as: C08211
  ATC code: H05BX03
  Product: D01009<US>

Cross-references
  CAS: 54573-75-0
  PubChem: 7848072
  ChEBI: 4712
  PDB-CCD: V2H[PDBj]
  LigandBox: D01009
